ZNF736 (Homo sapiens): relations recorded in Comparative Toxicogenomics Database

ZNF736 is affected by benzo[a]pyrene [PMID 27901495, 32234424]; doxorubicin [PMID 29803840]; niclosamide [PMID 36318118].